Organism: Pseudomonas fluorescens

Sub-pathway: DL-2,6-diaminopimelate from LL-2,6-diaminopimelate
Step 1 of 1: Diaminopimelate epimerase, gene dapF, UniProt O05322, EC 5.1.1.7
  (2S,6S)-2,6-diaminopimelate = meso-2,6-diaminopimelate [RHEA:15393]
  Location: Cytoplasm
  Function: Catalyzes the stereoinversion of LL-2,6-diaminopimelate (L,L-DAP) to meso-diaminopimelate (meso-DAP), a precursor of L-lysine and an essential component of the bacterial peptidoglycan.
  Evidence for the pathway: by sequence model

Sub-pathway: L-lysine from DL-2,6-diaminopimelate
Step 1 of 1: Diaminopimelate decarboxylase, gene lysA, UniProt O05321, EC 4.1.1.20
  meso-2,6-diaminopimelate + H(+) = L-lysine + CO2 [RHEA:15101]
  Cofactors: pyridoxal 5'-phosphate
  Evidence for the pathway: by sequence model

Pathway: L-lysine biosynthesis via DAP pathway (amino-acid biosynthesis) in Pseudomonas fluorescens.
